Type: protein
Organism: Homo sapiens

Curated causal relations that act on it:
- ILK (Scaffold protein ILK) up-regulates the activity of [this protein] by phosphorylation at Thr57 (VRRQGKVtVKYDRKE).
  Evidence (PMID 12144526; in vitro): We conclude that ILK may activate smooth-muscle contraction both directly, via phosphorylation of myosin, and indirectly, via phosphorylation and activation of CPI-17 and PHI-1, leading to inhibition of MLCP. CPI-17 and PHI-1 thiophosphorylated by ILK at Thr(38) or Thr(57) respectively inhibited myosin light-chain phosphatase (MLCP) activity bound to myosin
- PKC (protein family: PRKCG, PRKCB, PRKCA, PRKCH, PRKCI, PRKCE, PRKCQ, PRKCZ, PRKCD) up-regulates the activity of [this protein] by phosphorylation at Thr57 (VRRQGKVtVKYDRKE).
  Evidence (PMID 10606530): Recombinant tagged PHI-1 was phosphorylated by protein kinase C at two sites, one a Ser and one a Thr; phosphorylation enhanced inhibitory potency 50-fold.
- PRKCD (Protein kinase C delta type) up-regulates the activity of [this protein] by phosphorylation at Thr57 (VRRQGKVtVKYDRKE).
  Evidence (PMID 10606530): Recombinant tagged PHI-1 was phosphorylated by protein kinase C at two sites, one a Ser and one a Thr; phosphorylation enhanced inhibitory potency 50-fold.

Regulated entity: PPP1R14B
Identifier: Q96C90
Protein name: Protein phosphatase 1 regulatory subunit 14B